C1b-C1b:N5y+*-*+O1a:C8y-C8y
KEGG reaction class RC00652 (atom-type changes at the reaction centre, the different atoms and the matched atoms)

[Substrate-product pairs]
* Thiamine / 4-Amino-5-hydroxymethyl-2-methylpyrimidine

[Reactions]
* Thiamine + H2O <=> 4-Amino-5-hydroxymethyl-2-methylpyrimidine + 5-(2-Hydroxyethyl)-4-methylthiazole + H+ (R02133)

[Pathways]
* Thiamine metabolism (rn00730)
* Metabolic pathways (rn01100)
* Biosynthesis of cofactors (rn01240)

[Orthologs]
* hydroxymethylpyrimidine/phosphomethylpyrimidine kinase / thiaminase [EC:2.7.1.49 2.7.4.7 3.5.99.2] (K00877)
* thiaminase (transcriptional activator TenA) [EC:3.5.99.2] (K03707)
